st6galnac3, ST6 (alpha-N-acetyl-neuraminyl-2,3-beta-galactosyl-1,3)-N-acetylgalactosaminide alpha-2,6-sialyltransferase 3 (Danio rerio)
============================================================

Lipid-related gene in the LIPID MAPS Proteome Database (LMP011542). Gene ID 322609. UniProt Q704S4.

Synonyms: siat7c; fb68h09; zgc:73301; wu:fb67c12; wu:fb68h09; st6GalNAc-III
GO function: sialyltransferase activity (IEA)
GO process: protein glycosylation (IEA)
GO component: Golgi apparatus (IEA); integral component of membrane (IEA)
Domains: Glycosyl transferase, family 29